Recon3D flux-consistent model: Transport, extracellular (part 7 of 20)
Organism: Homo sapiens
2652 reactions and 291 genes.

- Sodium [extracellular space] + L-Glutamine [extracellular space] + L-Tyrosine [cytosol] → Sodium [cytosol] + L-Glutamine [cytosol] + L-Tyrosine [extracellular space]. Y+Lat2 Utilized Transport, encoded by SLC7A6. PMID 14770309, 14770310.
- Sodium [extracellular space] + L-Glutamine [cytosol] + L-Leucine [extracellular space] → Sodium [cytosol] + L-Glutamine [extracellular space] + L-Leucine [cytosol]. Y+Lat2 Utilized Transport, encoded by SLC7A6. PMID 14770309, 14770310.
- Sodium [extracellular space] + L-Glutamine [extracellular space] + L-Leucine [cytosol] → Sodium [cytosol] + L-Glutamine [cytosol] + L-Leucine [extracellular space]. Y+Lat2 Utilized Transport, encoded by SLC7A6. PMID 14770309, 14770310.
- Sodium [extracellular space] + L-Glutamine [cytosol] + L-Proline [extracellular space] → Sodium [cytosol] + L-Glutamine [extracellular space] + L-Proline [cytosol]. Y+Lat2 Utilized Transport, encoded by SLC7A6. PMID 14770309, 14770310.
- Sodium [extracellular space] + L-Glutamine [extracellular space] + L-Proline [cytosol] → Sodium [cytosol] + L-Glutamine [cytosol] + L-Proline [extracellular space]. Y+Lat2 Utilized Transport, encoded by SLC7A6. PMID 14770309, 14770310.
- Sodium [extracellular space] + L-Glutamine [cytosol] + L-Valine [extracellular space] → Sodium [cytosol] + L-Glutamine [extracellular space] + L-Valine [cytosol]. Y+Lat2 Utilized Transport, encoded by SLC7A6. PMID 14770309, 14770310.
- Sodium [extracellular space] + L-Glutamine [extracellular space] + L-Valine [cytosol] → Sodium [cytosol] + L-Glutamine [cytosol] + L-Valine [extracellular space]. Y+Lat2 Utilized Transport, encoded by SLC7A6. PMID 14770309, 14770310.
- Sodium [extracellular space] + L-Glutamine [cytosol] + L-Homoserine [extracellular space] → Sodium [cytosol] + L-Glutamine [extracellular space] + L-Homoserine [cytosol]. Y+Lat2 Utilized Transport, encoded by SLC7A6. PMID 14770309, 14770310.
- Sodium [extracellular space] + L-Glutamine [extracellular space] + L-Homoserine [cytosol] → Sodium [cytosol] + L-Glutamine [cytosol] + L-Homoserine [extracellular space]. Y+Lat2 Utilized Transport, encoded by SLC7A6. PMID 14770309, 14770310.
- Sodium [extracellular space] + L-Glutamine [cytosol] + L-Isoleucine [extracellular space] → Sodium [cytosol] + L-Glutamine [extracellular space] + L-Isoleucine [cytosol]. Y+Lat2 Utilized Transport, encoded by SLC7A6. PMID 14770309, 14770310.
- Sodium [extracellular space] + L-Glutamine [extracellular space] + L-Isoleucine [cytosol] → Sodium [cytosol] + L-Glutamine [cytosol] + L-Isoleucine [extracellular space]. Y+Lat2 Utilized Transport, encoded by SLC7A6. PMID 14770309, 14770310.
- L-Glutamine [cytosol] + L-Lysine [extracellular space] → L-Glutamine [extracellular space] + L-Lysine [cytosol]. Amino Acid-Polyamine-Organocation (Apc) Tcdb:2.A.3.8.15, encoded by SLC7A9. PMID 14770309, 14770310.
- Sodium [extracellular space] + L-Glutamine [extracellular space] + L-Lysine [cytosol] → Sodium [cytosol] + L-Glutamine [cytosol] + L-Lysine [extracellular space]. Y+Lat2 Utilized Transport, encoded by SLC7A6. PMID 14770309, 14770310.
- L-Glutamine [cytosol] + Ornithine [extracellular space] → Ornithine [cytosol] + L-Glutamine [extracellular space]. Amino Acid-Polyamine-Organocation (Apc) Tcdb:2.A.3.8.15, encoded by SLC7A9. PMID 14770309, 14770310.
- Sodium [extracellular space] + Ornithine [cytosol] + L-Glutamine [extracellular space] → Sodium [cytosol] + L-Glutamine [cytosol] + Ornithine [extracellular space]. Y+Lat2 Utilized Transport, encoded by SLC7A6. PMID 14770309, 14770310.
- L-Glutamine [cytosol] + L-Histidine [extracellular space] → L-Glutamine [extracellular space] + L-Histidine [cytosol]. Amino Acid-Polyamine-Organocation (Apc) Tcdb:2.A.3.8.15, encoded by SLC7A9. PMID 14770309, 14770310.
- Sodium [extracellular space] + L-Glutamine [extracellular space] + L-Histidine [cytosol] → Sodium [cytosol] + L-Glutamine [cytosol] + L-Histidine [extracellular space]. Y+Lat2 Utilized Transport, encoded by SLC7A6. PMID 14770309, 14770310.
- L-Glutamine [extracellular space] ⇌ L-Glutamine [cytosol]. Major Facilitator (Mfs) Tcdb:2.A.1.44.1, encoded by SLC43A1. PMID 10049700, 10574970, 11389679, 11557028, 11564694, 12824232, 12930836, 14574404, 16288981, 911815.
- L-Serine [cytosol] + L-Histidine [extracellular space] → L-Serine [extracellular space] + L-Histidine [cytosol]. Amino Acid-Polyamine-Organocation (Apc) Tcdb:2.A.3.8.15, encoded by SLC7A9. PMID 14770309, 14770310.
- Sodium [extracellular space] + Glycine [extracellular space] + L-Histidine [cytosol] → Sodium [cytosol] + Glycine [cytosol] + L-Histidine [extracellular space]. Y+Lat2 Utilized Transport, encoded by SLC7A6. PMID 14770309, 14770310.
- Glycine [extracellular space] + L-Methionine [cytosol] ⇌ Glycine [cytosol] + L-Methionine [extracellular space]. Amino Acid-Polyamine-Organocation (Apc) Tcdb:2.A.3.8.1, encoded by SLC7A5. PMID 14770309, 14770310.
- Glycine [extracellular space] + L-Tryptophan [cytosol] ⇌ Glycine [cytosol] + L-Tryptophan [extracellular space]. Amino Acid-Polyamine-Organocation (Apc) Tcdb:2.A.3.8.1, encoded by SLC7A5. PMID 14770309, 14770310.
- Glycine [extracellular space] + L-Tyrosine [cytosol] ⇌ Glycine [cytosol] + L-Tyrosine [extracellular space]. Amino Acid-Polyamine-Organocation (Apc) Tcdb:2.A.3.8.1, encoded by SLC7A5. PMID 14770309, 14770310.
- Glycine [extracellular space] + L-Leucine [cytosol] ⇌ Glycine [cytosol] + L-Leucine [extracellular space]. Amino Acid-Polyamine-Organocation (Apc) Tcdb:2.A.3.8.1, encoded by SLC7A5. PMID 14770309, 14770310.
- Glycine [extracellular space] + L-Proline [cytosol] ⇌ Glycine [cytosol] + L-Proline [extracellular space]. Amino Acid-Polyamine-Organocation (Apc) Tcdb:2.A.3.8.1, encoded by SLC7A5. PMID 14770309, 14770310.
- Glycine [extracellular space] + L-Valine [cytosol] ⇌ Glycine [cytosol] + L-Valine [extracellular space]. Amino Acid-Polyamine-Organocation (Apc) Tcdb:2.A.3.8.1, encoded by SLC7A5. PMID 14770309, 14770310.
- Glycine [extracellular space] + L-Homoserine [cytosol] ⇌ Glycine [cytosol] + L-Homoserine [extracellular space]. Amino Acid-Polyamine-Organocation (Apc) Tcdb:2.A.3.8.1, encoded by SLC7A5. PMID 14770309, 14770310.
- Sodium [extracellular space] + Glycine [cytosol] + L-Serine [extracellular space] → Sodium [cytosol] + Glycine [extracellular space] + L-Serine [cytosol]. Y+Lat2 Utilized Transport, encoded by SLC7A6. PMID 14770309, 14770310.
- Sodium [extracellular space] + Glycine [extracellular space] + L-Serine [cytosol] → Sodium [cytosol] + Glycine [cytosol] + L-Serine [extracellular space]. Y+Lat2 Utilized Transport, encoded by SLC7A6. PMID 14770309, 14770310.
- Sodium [extracellular space] + Glycine [cytosol] + L-Methionine [extracellular space] → Sodium [cytosol] + Glycine [extracellular space] + L-Methionine [cytosol]. Y+Lat2 Utilized Transport, encoded by SLC7A6. PMID 14770309, 14770310.
- Sodium [extracellular space] + Glycine [extracellular space] + L-Methionine [cytosol] → Sodium [cytosol] + Glycine [cytosol] + L-Methionine [extracellular space]. Y+Lat2 Utilized Transport, encoded by SLC7A6. PMID 14770309, 14770310.
- Sodium [extracellular space] + Glycine [cytosol] + L-Tryptophan [extracellular space] → Sodium [cytosol] + Glycine [extracellular space] + L-Tryptophan [cytosol]. Y+Lat2 Utilized Transport, encoded by SLC7A6. PMID 14770309, 14770310.
- Sodium [extracellular space] + Glycine [extracellular space] + L-Tryptophan [cytosol] → Sodium [cytosol] + Glycine [cytosol] + L-Tryptophan [extracellular space]. Y+Lat2 Utilized Transport, encoded by SLC7A6. PMID 14770309, 14770310.
- Sodium [extracellular space] + Glycine [cytosol] + L-Phenylalanine [extracellular space] → Sodium [cytosol] + Glycine [extracellular space] + L-Phenylalanine [cytosol]. Y+Lat2 Utilized Transport, encoded by SLC7A6. PMID 14770309, 14770310.
- Sodium [extracellular space] + Glycine [extracellular space] + L-Phenylalanine [cytosol] → Sodium [cytosol] + Glycine [cytosol] + L-Phenylalanine [extracellular space]. Y+Lat2 Utilized Transport, encoded by SLC7A6. PMID 14770309, 14770310.
- Sodium [extracellular space] + Glycine [cytosol] + L-Tyrosine [extracellular space] → Sodium [cytosol] + Glycine [extracellular space] + L-Tyrosine [cytosol]. Y+Lat2 Utilized Transport, encoded by SLC7A6. PMID 14770309, 14770310.
- Sodium [extracellular space] + Glycine [extracellular space] + L-Tyrosine [cytosol] → Sodium [cytosol] + Glycine [cytosol] + L-Tyrosine [extracellular space]. Y+Lat2 Utilized Transport, encoded by SLC7A6. PMID 14770309, 14770310.
- Sodium [extracellular space] + Glycine [cytosol] + L-Leucine [extracellular space] → Sodium [cytosol] + Glycine [extracellular space] + L-Leucine [cytosol]. Y+Lat2 Utilized Transport, encoded by SLC7A6. PMID 14770309, 14770310.
- Sodium [extracellular space] + Glycine [extracellular space] + L-Leucine [cytosol] → Sodium [cytosol] + Glycine [cytosol] + L-Leucine [extracellular space]. Y+Lat2 Utilized Transport, encoded by SLC7A6. PMID 14770309, 14770310.
- Sodium [extracellular space] + Glycine [cytosol] + L-Proline [extracellular space] → Sodium [cytosol] + Glycine [extracellular space] + L-Proline [cytosol]. Y+Lat2 Utilized Transport, encoded by SLC7A6. PMID 14770309, 14770310.
- Sodium [extracellular space] + Glycine [extracellular space] + L-Proline [cytosol] → Sodium [cytosol] + Glycine [cytosol] + L-Proline [extracellular space]. Y+Lat2 Utilized Transport, encoded by SLC7A6. PMID 14770309, 14770310.
- Sodium [extracellular space] + Glycine [cytosol] + L-Valine [extracellular space] → Sodium [cytosol] + Glycine [extracellular space] + L-Valine [cytosol]. Y+Lat2 Utilized Transport, encoded by SLC7A6. PMID 14770309, 14770310.
- Sodium [extracellular space] + Glycine [extracellular space] + L-Valine [cytosol] → Sodium [cytosol] + Glycine [cytosol] + L-Valine [extracellular space]. Y+Lat2 Utilized Transport, encoded by SLC7A6. PMID 14770309, 14770310.
- Sodium [extracellular space] + Glycine [cytosol] + L-Threonine [extracellular space] → Sodium [cytosol] + Glycine [extracellular space] + L-Threonine [cytosol]. Y+Lat2 Utilized Transport, encoded by SLC7A6. PMID 14770309, 14770310.
- Sodium [extracellular space] + Glycine [extracellular space] + L-Threonine [cytosol] → Sodium [cytosol] + Glycine [cytosol] + L-Threonine [extracellular space]. Y+Lat2 Utilized Transport, encoded by SLC7A6. PMID 14770309, 14770310.
- Sodium [extracellular space] + Glycine [cytosol] + L-Homoserine [extracellular space] → Sodium [cytosol] + Glycine [extracellular space] + L-Homoserine [cytosol]. Y+Lat2 Utilized Transport, encoded by SLC7A6. PMID 14770309, 14770310.
- Sodium [extracellular space] + Glycine [extracellular space] + L-Homoserine [cytosol] → Sodium [cytosol] + Glycine [cytosol] + L-Homoserine [extracellular space]. Y+Lat2 Utilized Transport, encoded by SLC7A6. PMID 14770309, 14770310.
- Sodium [extracellular space] + Glycine [cytosol] + L-Isoleucine [extracellular space] → Sodium [cytosol] + Glycine [extracellular space] + L-Isoleucine [cytosol]. Y+Lat2 Utilized Transport, encoded by SLC7A6. PMID 14770309, 14770310.
- Sodium [extracellular space] + Glycine [extracellular space] + L-Isoleucine [cytosol] → Sodium [cytosol] + Glycine [cytosol] + L-Isoleucine [extracellular space]. Y+Lat2 Utilized Transport, encoded by SLC7A6. PMID 14770309, 14770310.
- Glycine [cytosol] + L-Lysine [extracellular space] → Glycine [extracellular space] + L-Lysine [cytosol]. Amino Acid-Polyamine-Organocation (Apc) Tcdb:2.A.3.8.15, encoded by SLC7A9. PMID 14770309, 14770310.
- Sodium [extracellular space] + Glycine [extracellular space] + L-Lysine [cytosol] → Sodium [cytosol] + Glycine [cytosol] + L-Lysine [extracellular space]. Y+Lat2 Utilized Transport, encoded by SLC7A6. PMID 14770309, 14770310.
- Glycine [cytosol] + Ornithine [extracellular space] → Ornithine [cytosol] + Glycine [extracellular space]. Amino Acid-Polyamine-Organocation (Apc) Tcdb:2.A.3.8.15, encoded by SLC7A9. PMID 14770309, 14770310.
- Sodium [extracellular space] + Ornithine [cytosol] + Glycine [extracellular space] → Sodium [cytosol] + Glycine [cytosol] + Ornithine [extracellular space]. Y+Lat2 Utilized Transport, encoded by SLC7A6. PMID 14770309, 14770310.
- H2O + Glycyl-Glycine ⇌ 2 Glycine in the cytosol. Hydrolysis of Glycylycine for Uptake, encoded by CNDP1 or CNDP2. PMID 6993048, 4919261, 20178671, 12473676. Dipeptides and tripeptides enter the brush border of the intestinal mucosal cells, where they are hydrolyzed to free amino acids, which are then transported into hepatic portal vein. Peptides entering by transcellular or paracellular mechanisms elicit allergic reactions to food (Robert K. Murray, David A. Bender, Kathleen M. Botham, Peter J. kennelly, Victor W. Rodwell, P. Anthony Weil (2009) 28th edition, Harpers illustrated biochemistry,Mc Graw Hill, page 462). formation and hydrolysis of diglycine is a reversible process (David L. Nelson, Michael M. Cox, Lehniniger principles of biochemistr
- H2O + Glycylsarcosine ⇌ Glycine + Sarcosine in the cytosol. Hydrolysis of Glycylsarcosine for Uptake, encoded by TPP1. PMID 6746633, 4778946, 7171621, 3293467. glycine-sarcosine is resistant to hydrolysis and the only enzyme to catalyze hydrolysis is prolidase in rabbit intestine (PMID:6746633). Further glycine-sarcosine and glycylalanine have been assumed to have a common transport system. It may also remain intact (PMID: 3293467).
- H+ [cytosol] + Sodium [extracellular space] + Glycine [extracellular space] ⇌ H+ [extracellular space] + Sodium [cytosol] + Glycine [cytosol]. Transport of Glycine with Symport of Sodium And Antiport of Proton by Snat5 Transporter, encoded by SLC38A5. PMID 12845534, 18195088. SNAT5 performs both symport with sodium and antiport with proton, for the net transport of neutral amino acid into the cell. Cellular localization has been reported in stomach, brain, liver, lung, small intestine, spleen, colon and kidney. (PMID: 12845534)
- H2O + L-Prolinylglycine ⇌ Glycine + L-Proline in the cytosol. Hydrolysis of Glycylproline, encoded by PEPD. PMID 15552267.
- H2O + Leucyl-Glycine ⇌ Glycine + L-Leucine in the cytosol. Hydrolysis of Leucylglycine (EC 3.4.11.1), no gene assigned. most probable reaction. added during gap filling.
- H2O + Glycylleucine ⇌ Glycine + L-Leucine in the cytosol. Hydrolysis of Glycylleucine (EC 3.4.11.2), encoded by DPEP1 or CNDP2. PMID 4074331, 964683. BRENDA also lists beta-Ala-His dipeptidase (E.C. 3.4.13.20) as another enzyme catalyzing this reaction, but no literature evidence found.
- H2O + Glycylproline ⇌ Glycine + L-Proline in the cytosol. Hydrolysis of Prolylglycine (EC 3.4.13.18), encoded by PEPD. PMID 14580160, 2317925, 18340504. prolidase 1 and 2 both have same E.C. Numbers, prolidase 1 has a substrate preference for glycylproline where as prolidase 2 catalyzes very slowly this reaction (PMID: 14580160).
- H+ [extracellular space] + Glycine [extracellular space] ⇌ H+ [cytosol] + Glycine [cytosol]. Glycine Reversible Transport via Proton Symport, encoded by SLC36A2 or SLC36A1. PMID 11390972, 11959859.
- L-Serine [extracellular space] + L-Proline [cytosol] ⇌ L-Serine [cytosol] + L-Proline [extracellular space]. Amino Acid-Polyamine-Organocation (Apc) Tcdb:2.A.3.8.1, encoded by SLC7A5. PMID 14770309, 14770310.
- Sodium [extracellular space] + L-Proline [extracellular space] → Sodium [cytosol] + L-Proline [cytosol]. Na+/Proline-L Symporter, encoded by SLC38A4 or SLC38A1 or SLC38A2 or (SLC6A19 and CLTRN) or (SLC6A19 and ACE2). PMID 10747860, 10891391, 10930503, 11325958, 11342143, 11414754.
- L-Methionine [extracellular space] + L-Proline [cytosol] ⇌ L-Methionine [cytosol] + L-Proline [extracellular space]. Amino Acid-Polyamine-Organocation (Apc) Tcdb:2.A.3.8.1, encoded by SLC7A5. PMID 14770309, 14770310.
- L-Methionine [extracellular space] ⇌ L-Methionine [cytosol]. L-Methionine Transport via Diffusion (Extracellular to Cytosol), encoded by SLC43A1 or SLC43A2. PMID 12930836, 14624363, 15659399.
- L-Serine [extracellular space] + L-Methionine [cytosol] ⇌ L-Serine [cytosol] + L-Methionine [extracellular space]. Amino Acid-Polyamine-Organocation (Apc) Tcdb:2.A.3.8.1, encoded by SLC7A5. PMID 14770309, 14770310.
- L-Leucine [cytosol] + L-Methionine [extracellular space] → L-Methionine [cytosol] + L-Leucine [extracellular space]. Methionine/Leucine Exchange (Met In), encoded by SLC3A2 and SLC7A5. PMID 14770310. SAB  see PMID 14770310
- Sodium [extracellular space] + L-Leucine [extracellular space] → Sodium [cytosol] + L-Leucine [cytosol]. Transport of L-Leucine via Sodium Symport, encoded by SLC38A1 or SLC7A3 or SLC3A2 or SLC7A2 or SLC7A1 or SLC6A14 or SLC38A4 or (SLC6A19 and CLTRN) or (SLC6A19 and ACE2). PMID 10391915, 10891391, 11325958, 11342143, 11414754, 11591158, 11891586, 12049641, 1348489, 1376926, 14770310, 7534987, 8954799.
- L-Leucine [extracellular space] ⇌ L-Leucine [cytosol]. Transport of L-Leucine  via Diffusion, encoded by SLC43A1 or SLC43A2. PMID 12930836, 14624363, 15659399.
- L-Serine [extracellular space] + L-Leucine [cytosol] ⇌ L-Serine [cytosol] + L-Leucine [extracellular space]. Amino Acid-Polyamine-Organocation (Apc) Tcdb:2.A.3.8.1, encoded by SLC7A5. PMID 14770309, 14770310.
- L-Leucine [cytosol] + L-Tryptophan [extracellular space] ⇌ L-Leucine [extracellular space] + L-Tryptophan [cytosol]. Amino Acid-Polyamine-Organocation (Apc) Tcdb:2.A.3.8.1, encoded by SLC7A5. PMID 14770309, 14770310.
- L-Leucine [cytosol] + L-Phenylalanine [extracellular space] ⇌ L-Leucine [extracellular space] + L-Phenylalanine [cytosol]. Amino Acid-Polyamine-Organocation (Apc) Tcdb:2.A.3.8.1, encoded by SLC7A5. PMID 14770309, 14770310.
- L-Leucine [cytosol] + L-Tyrosine [extracellular space] ⇌ L-Tyrosine [cytosol] + L-Leucine [extracellular space]. Amino Acid-Polyamine-Organocation (Apc) Tcdb:2.A.3.8.1, encoded by SLC7A5. PMID 14770309, 14770310.
- L-Leucine [extracellular space] + L-Proline [cytosol] ⇌ L-Leucine [cytosol] + L-Proline [extracellular space]. Amino Acid-Polyamine-Organocation (Apc) Tcdb:2.A.3.8.1, encoded by SLC7A5. PMID 14770309, 14770310.
- L-Leucine [extracellular space] + L-Valine [cytosol] ⇌ L-Leucine [cytosol] + L-Valine [extracellular space]. Amino Acid-Polyamine-Organocation (Apc) Tcdb:2.A.3.8.1, encoded by SLC7A5. PMID 14770309, 14770310.
- L-Threonine [cytosol] + L-Leucine [extracellular space] ⇌ L-Threonine [extracellular space] + L-Leucine [cytosol]. Amino Acid-Polyamine-Organocation (Apc) Tcdb:2.A.3.8.1, encoded by SLC7A5. PMID 14770309, 14770310.
- L-Homoserine [cytosol] + L-Leucine [extracellular space] ⇌ L-Homoserine [extracellular space] + L-Leucine [cytosol]. Amino Acid-Polyamine-Organocation (Apc) Tcdb:2.A.3.8.1, encoded by SLC7A5. PMID 14770309, 14770310.
- Sodium [extracellular space] + L-Homoserine [extracellular space] → Sodium [cytosol] + L-Homoserine [cytosol]. L-Homoserine via Sodium Symport, encoded by SLC7A1 or SLC7A3 or SLC7A2. PMID 11591158, 11891586, 12049641, 1348489, 14770310, 7534987, 8954799.
- L-Serine [extracellular space] + L-Homoserine [cytosol] ⇌ L-Serine [cytosol] + L-Homoserine [extracellular space]. Amino Acid-Polyamine-Organocation (Apc) Tcdb:2.A.3.8.1, encoded by SLC7A5. PMID 14770309, 14770310.
- L-Homoserine [cytosol] + L-Methionine [extracellular space] ⇌ L-Methionine [cytosol] + L-Homoserine [extracellular space]. Amino Acid-Polyamine-Organocation (Apc) Tcdb:2.A.3.8.1, encoded by SLC7A5. PMID 14770309, 14770310.
- L-Homoserine [cytosol] + L-Tryptophan [extracellular space] ⇌ L-Homoserine [extracellular space] + L-Tryptophan [cytosol]. Amino Acid-Polyamine-Organocation (Apc) Tcdb:2.A.3.8.1, encoded by SLC7A5. PMID 14770309, 14770310.
- L-Homoserine [cytosol] + L-Phenylalanine [extracellular space] ⇌ L-Homoserine [extracellular space] + L-Phenylalanine [cytosol]. Amino Acid-Polyamine-Organocation (Apc) Tcdb:2.A.3.8.1, encoded by SLC7A5. PMID 14770309, 14770310.
- L-Homoserine [cytosol] + L-Tyrosine [extracellular space] ⇌ L-Homoserine [extracellular space] + L-Tyrosine [cytosol]. Amino Acid-Polyamine-Organocation (Apc) Tcdb:2.A.3.8.1, encoded by SLC7A5. PMID 14770309, 14770310.
- L-Homoserine [cytosol] + L-Proline [extracellular space] ⇌ L-Homoserine [extracellular space] + L-Proline [cytosol]. Amino Acid-Polyamine-Organocation (Apc) Tcdb:2.A.3.8.1, encoded by SLC7A5. PMID 14770309, 14770310.
- L-Homoserine [cytosol] + L-Valine [extracellular space] ⇌ L-Homoserine [extracellular space] + L-Valine [cytosol]. Amino Acid-Polyamine-Organocation (Apc) Tcdb:2.A.3.8.1, encoded by SLC7A5. PMID 14770309, 14770310.
- L-Threonine [extracellular space] + L-Homoserine [cytosol] ⇌ L-Threonine [cytosol] + L-Homoserine [extracellular space]. Amino Acid-Polyamine-Organocation (Apc) Tcdb:2.A.3.8.1, encoded by SLC7A5. PMID 14770309, 14770310.
- L-Homoserine [extracellular space] + L-Isoleucine [cytosol] ⇌ L-Homoserine [cytosol] + L-Isoleucine [extracellular space]. Amino Acid-Polyamine-Organocation (Apc) Tcdb:2.A.3.8.1, encoded by SLC7A5. PMID 14770309, 14770310.
- Sodium [extracellular space] + L-Serine [extracellular space] + L-Homoserine [cytosol] → Sodium [cytosol] + L-Serine [cytosol] + L-Homoserine [extracellular space]. Y+Lat2 Utilized Transport, encoded by SLC7A6. PMID 14770309, 14770310.
- Sodium [extracellular space] + L-Serine [cytosol] + L-Homoserine [extracellular space] → Sodium [cytosol] + L-Serine [extracellular space] + L-Homoserine [cytosol]. Y+Lat2 Utilized Transport, encoded by SLC7A6. PMID 14770309, 14770310.
- Sodium [extracellular space] + L-Homoserine [cytosol] + L-Methionine [extracellular space] → Sodium [cytosol] + L-Methionine [cytosol] + L-Homoserine [extracellular space]. Y+Lat2 Utilized Transport, encoded by SLC7A6. PMID 14770309, 14770310.
- Sodium [extracellular space] + L-Methionine [cytosol] + L-Homoserine [extracellular space] → Sodium [cytosol] + L-Homoserine [cytosol] + L-Methionine [extracellular space]. Y+Lat2 Utilized Transport, encoded by SLC7A6. PMID 14770309, 14770310.
- Sodium [extracellular space] + L-Homoserine [cytosol] + L-Tryptophan [extracellular space] → Sodium [cytosol] + L-Homoserine [extracellular space] + L-Tryptophan [cytosol]. Y+Lat2 Utilized Transport, encoded by SLC7A6. PMID 14770309, 14770310.
- Sodium [extracellular space] + L-Homoserine [extracellular space] + L-Tryptophan [cytosol] → Sodium [cytosol] + L-Homoserine [cytosol] + L-Tryptophan [extracellular space]. Y+Lat2 Utilized Transport, encoded by SLC7A6. PMID 14770309, 14770310.
- Sodium [extracellular space] + L-Homoserine [cytosol] + L-Phenylalanine [extracellular space] → Sodium [cytosol] + L-Homoserine [extracellular space] + L-Phenylalanine [cytosol]. Y+Lat2 Utilized Transport, encoded by SLC7A6. PMID 14770309, 14770310.
- Sodium [extracellular space] + L-Homoserine [extracellular space] + L-Phenylalanine [cytosol] → Sodium [cytosol] + L-Homoserine [cytosol] + L-Phenylalanine [extracellular space]. Y+Lat2 Utilized Transport, encoded by SLC7A6. PMID 14770309, 14770310.
- Sodium [extracellular space] + L-Homoserine [cytosol] + L-Tyrosine [extracellular space] → Sodium [cytosol] + L-Homoserine [extracellular space] + L-Tyrosine [cytosol]. Y+Lat2 Utilized Transport, encoded by SLC7A6. PMID 14770309, 14770310.
- Sodium [extracellular space] + L-Homoserine [extracellular space] + L-Tyrosine [cytosol] → Sodium [cytosol] + L-Homoserine [cytosol] + L-Tyrosine [extracellular space]. Y+Lat2 Utilized Transport, encoded by SLC7A6. PMID 14770309, 14770310.
- Sodium [extracellular space] + L-Homoserine [cytosol] + L-Leucine [extracellular space] → Sodium [cytosol] + L-Homoserine [extracellular space] + L-Leucine [cytosol]. Y+Lat2 Utilized Transport, encoded by SLC7A6. PMID 14770309, 14770310.
- Sodium [extracellular space] + L-Homoserine [extracellular space] + L-Leucine [cytosol] → Sodium [cytosol] + L-Homoserine [cytosol] + L-Leucine [extracellular space]. Y+Lat2 Utilized Transport, encoded by SLC7A6. PMID 14770309, 14770310.
- Sodium [extracellular space] + L-Homoserine [cytosol] + L-Proline [extracellular space] → Sodium [cytosol] + L-Homoserine [extracellular space] + L-Proline [cytosol]. Y+Lat2 Utilized Transport, encoded by SLC7A6. PMID 14770309, 14770310.
- Sodium [extracellular space] + L-Homoserine [extracellular space] + L-Proline [cytosol] → Sodium [cytosol] + L-Homoserine [cytosol] + L-Proline [extracellular space]. Y+Lat2 Utilized Transport, encoded by SLC7A6. PMID 14770309, 14770310.
- Sodium [extracellular space] + L-Homoserine [cytosol] + L-Valine [extracellular space] → Sodium [cytosol] + L-Homoserine [extracellular space] + L-Valine [cytosol]. Y+Lat2 Utilized Transport, encoded by SLC7A6. PMID 14770309, 14770310.
- Sodium [extracellular space] + L-Homoserine [extracellular space] + L-Valine [cytosol] → Sodium [cytosol] + L-Homoserine [cytosol] + L-Valine [extracellular space]. Y+Lat2 Utilized Transport, encoded by SLC7A6. PMID 14770309, 14770310.
- Sodium [extracellular space] + L-Threonine [extracellular space] + L-Homoserine [cytosol] → Sodium [cytosol] + L-Threonine [cytosol] + L-Homoserine [extracellular space]. Y+Lat2 Utilized Transport, encoded by SLC7A6. PMID 14770309, 14770310.
- Sodium [extracellular space] + L-Threonine [cytosol] + L-Homoserine [extracellular space] → Sodium [cytosol] + L-Threonine [extracellular space] + L-Homoserine [cytosol]. Y+Lat2 Utilized Transport, encoded by SLC7A6. PMID 14770309, 14770310.
- Sodium [extracellular space] + L-Homoserine [cytosol] + L-Isoleucine [extracellular space] → Sodium [cytosol] + L-Homoserine [extracellular space] + L-Isoleucine [cytosol]. Y+Lat2 Utilized Transport, encoded by SLC7A6. PMID 14770309, 14770310.
- Sodium [extracellular space] + L-Homoserine [extracellular space] + L-Isoleucine [cytosol] → Sodium [cytosol] + L-Homoserine [cytosol] + L-Isoleucine [extracellular space]. Y+Lat2 Utilized Transport, encoded by SLC7A6. PMID 14770309, 14770310.
- L-Lysine [extracellular space] + L-Homoserine [cytosol] → L-Lysine [cytosol] + L-Homoserine [extracellular space]. Amino Acid-Polyamine-Organocation (Apc) Tcdb:2.A.3.8.15, encoded by SLC7A9. PMID 14770309, 14770310.
- Sodium [extracellular space] + L-Lysine [cytosol] + L-Homoserine [extracellular space] → Sodium [cytosol] + L-Lysine [extracellular space] + L-Homoserine [cytosol]. Y+Lat2 Utilized Transport, encoded by SLC7A6. PMID 14770309, 14770310.
- L-Homoserine [cytosol] + Ornithine [extracellular space] → Ornithine [cytosol] + L-Homoserine [extracellular space]. Amino Acid-Polyamine-Organocation (Apc) Tcdb:2.A.3.8.15, encoded by SLC7A9. PMID 14770309, 14770310.
- Sodium [extracellular space] + Ornithine [cytosol] + L-Homoserine [extracellular space] → Sodium [cytosol] + L-Homoserine [cytosol] + Ornithine [extracellular space]. Y+Lat2 Utilized Transport, encoded by SLC7A6. PMID 14770309, 14770310.
- L-Histidine [extracellular space] + L-Homoserine [cytosol] → L-Homoserine [extracellular space] + L-Histidine [cytosol]. Amino Acid-Polyamine-Organocation (Apc) Tcdb:2.A.3.8.15, encoded by SLC7A9. PMID 14770309, 14770310.
- Sodium [extracellular space] + L-Serine [extracellular space] + L-Histidine [cytosol] → Sodium [cytosol] + L-Serine [cytosol] + L-Histidine [extracellular space]. Y+Lat2 Utilized Transport, encoded by SLC7A6. PMID 14770309, 14770310.
- L-Methionine [cytosol] + L-Histidine [extracellular space] → L-Histidine [cytosol] + L-Methionine [extracellular space]. Amino Acid-Polyamine-Organocation (Apc) Tcdb:2.A.3.8.15, encoded by SLC7A9. PMID 14770309, 14770310.
- Sodium [extracellular space] + L-Histidine [cytosol] + L-Methionine [extracellular space] → Sodium [cytosol] + L-Methionine [cytosol] + L-Histidine [extracellular space]. Y+Lat2 Utilized Transport, encoded by SLC7A6. PMID 14770309, 14770310.
- L-Histidine [extracellular space] + L-Tryptophan [cytosol] → L-Histidine [cytosol] + L-Tryptophan [extracellular space]. Amino Acid-Polyamine-Organocation (Apc) Tcdb:2.A.3.8.15, encoded by SLC7A9. PMID 14770309, 14770310.
- Sodium [extracellular space] + L-Histidine [cytosol] + L-Tryptophan [extracellular space] → Sodium [cytosol] + L-Histidine [extracellular space] + L-Tryptophan [cytosol]. Y+Lat2 Utilized Transport, encoded by SLC7A6. PMID 14770309, 14770310.
- L-Histidine [extracellular space] + L-Phenylalanine [cytosol] → L-Histidine [cytosol] + L-Phenylalanine [extracellular space]. Amino Acid-Polyamine-Organocation (Apc) Tcdb:2.A.3.8.15, encoded by SLC7A9. PMID 14770309, 14770310.
- Sodium [extracellular space] + L-Histidine [cytosol] + L-Phenylalanine [extracellular space] → Sodium [cytosol] + L-Histidine [extracellular space] + L-Phenylalanine [cytosol]. Y+Lat2 Utilized Transport, encoded by SLC7A6. PMID 14770309, 14770310.
- L-Histidine [extracellular space] + L-Tyrosine [cytosol] → L-Histidine [cytosol] + L-Tyrosine [extracellular space]. Amino Acid-Polyamine-Organocation (Apc) Tcdb:2.A.3.8.15, encoded by SLC7A9. PMID 14770309, 14770310.
- Sodium [extracellular space] + L-Histidine [cytosol] + L-Tyrosine [extracellular space] → Sodium [cytosol] + L-Histidine [extracellular space] + L-Tyrosine [cytosol]. Y+Lat2 Utilized Transport, encoded by SLC7A6. PMID 14770309, 14770310.
- L-Histidine [extracellular space] + L-Leucine [cytosol] → L-Histidine [cytosol] + L-Leucine [extracellular space]. Amino Acid-Polyamine-Organocation (Apc) Tcdb:2.A.3.8.15, encoded by SLC7A9. PMID 14770309, 14770310.
- Sodium [extracellular space] + L-Histidine [cytosol] + L-Leucine [extracellular space] → Sodium [cytosol] + L-Histidine [extracellular space] + L-Leucine [cytosol]. Y+Lat2 Utilized Transport, encoded by SLC7A6. PMID 14770309, 14770310.
- L-Histidine [extracellular space] + L-Proline [cytosol] → L-Histidine [cytosol] + L-Proline [extracellular space]. Amino Acid-Polyamine-Organocation (Apc) Tcdb:2.A.3.8.15, encoded by SLC7A9. PMID 14770309, 14770310.
- Sodium [extracellular space] + L-Histidine [cytosol] + L-Proline [extracellular space] → Sodium [cytosol] + L-Histidine [extracellular space] + L-Proline [cytosol]. Y+Lat2 Utilized Transport, encoded by SLC7A6. PMID 14770309, 14770310.
- L-Histidine [extracellular space] + L-Valine [cytosol] → L-Histidine [cytosol] + L-Valine [extracellular space]. Amino Acid-Polyamine-Organocation (Apc) Tcdb:2.A.3.8.15, encoded by SLC7A9. PMID 14770309, 14770310.
- Sodium [extracellular space] + L-Histidine [cytosol] + L-Valine [extracellular space] → Sodium [cytosol] + L-Histidine [extracellular space] + L-Valine [cytosol]. Y+Lat2 Utilized Transport, encoded by SLC7A6. PMID 14770309, 14770310.
- L-Threonine [cytosol] + L-Histidine [extracellular space] → L-Threonine [extracellular space] + L-Histidine [cytosol]. Amino Acid-Polyamine-Organocation (Apc) Tcdb:2.A.3.8.15, encoded by SLC7A9. PMID 14770309, 14770310.
- Sodium [extracellular space] + L-Threonine [extracellular space] + L-Histidine [cytosol] → Sodium [cytosol] + L-Threonine [cytosol] + L-Histidine [extracellular space]. Y+Lat2 Utilized Transport, encoded by SLC7A6. PMID 14770309, 14770310.
- L-Histidine [extracellular space] + L-Isoleucine [cytosol] → L-Histidine [cytosol] + L-Isoleucine [extracellular space]. Amino Acid-Polyamine-Organocation (Apc) Tcdb:2.A.3.8.15, encoded by SLC7A9. PMID 14770309, 14770310.
- Sodium [extracellular space] + L-Homoserine [extracellular space] + L-Histidine [cytosol] → Sodium [cytosol] + L-Histidine [extracellular space] + L-Homoserine [cytosol]. Y+Lat2 Utilized Transport, encoded by SLC7A6. PMID 14770309, 14770310.
- H+ [cytosol] + Sodium [extracellular space] + L-Histidine [extracellular space] ⇌ H+ [extracellular space] + Sodium [cytosol] + L-Histidine [cytosol]. Transport of L-Histidine with Symport of Sodium And Antiport of Proton by Snat5 Transporter, encoded by SLC38A5. PMID 12845534, 18195088. SNAT5 performs both symport with sodium and antiport with proton, for the net transport of neutral amino acid into the cell. Cellular localization has been reported in stomach, brain, liver, lung, small intestine, spleen, colon and kidney. (PMID: 12845534)
- Sodium [extracellular space] + L-Histidine [cytosol] + L-Isoleucine [extracellular space] → Sodium [cytosol] + L-Histidine [extracellular space] + L-Isoleucine [cytosol]. Y+Lat2 Utilized Transport, encoded by SLC7A6. PMID 14770309, 14770310.
- 2 Sodium [extracellular space] + Chloride [extracellular space] + L-Histidine [extracellular space] → 2 Sodium [cytosol] + Chloride [cytosol] + L-Histidine [cytosol]. HMR 9593, encoded by SLC6A14 or SLC6A9.
- L-Serine [extracellular space] + L-Isoleucine [cytosol] ⇌ L-Serine [cytosol] + L-Isoleucine [extracellular space]. Amino Acid-Polyamine-Organocation (Apc) Tcdb:2.A.3.8.1, encoded by SLC7A5. PMID 14770309, 14770310.
- Sodium [extracellular space] + L-Isoleucine [extracellular space] → Sodium [cytosol] + L-Isoleucine [cytosol]. Transport of L-Isoleucine  via Sodium Symport, encoded by SLC6A14 or (SLC6A19 and CLTRN) or (SLC6A19 and ACE2). PMID 11133652, 12719981.
- L-Isoleucine [cytosol] + L-Methionine [extracellular space] ⇌ L-Methionine [cytosol] + L-Isoleucine [extracellular space]. Amino Acid-Polyamine-Organocation (Apc) Tcdb:2.A.3.8.1, encoded by SLC7A5. PMID 14770309, 14770310.
- L-Isoleucine [cytosol] + L-Tryptophan [extracellular space] ⇌ L-Isoleucine [extracellular space] + L-Tryptophan [cytosol]. Amino Acid-Polyamine-Organocation (Apc) Tcdb:2.A.3.8.1, encoded by SLC7A5. PMID 14770309, 14770310.
- L-Isoleucine [cytosol] + L-Phenylalanine [extracellular space] ⇌ L-Isoleucine [extracellular space] + L-Phenylalanine [cytosol]. Amino Acid-Polyamine-Organocation (Apc) Tcdb:2.A.3.8.1, encoded by SLC7A5. PMID 14770309, 14770310.
- L-Isoleucine [cytosol] + L-Tyrosine [extracellular space] ⇌ L-Tyrosine [cytosol] + L-Isoleucine [extracellular space]. Amino Acid-Polyamine-Organocation (Apc) Tcdb:2.A.3.8.1, encoded by SLC7A5. PMID 14770309, 14770310.
- L-Isoleucine [cytosol] + L-Leucine [extracellular space] ⇌ L-Isoleucine [extracellular space] + L-Leucine [cytosol]. Amino Acid-Polyamine-Organocation (Apc) Tcdb:2.A.3.8.1, encoded by SLC7A5. PMID 14770309, 14770310.
- L-Isoleucine [cytosol] + L-Proline [extracellular space] ⇌ L-Isoleucine [extracellular space] + L-Proline [cytosol]. Amino Acid-Polyamine-Organocation (Apc) Tcdb:2.A.3.8.1, encoded by SLC7A5. PMID 14770309, 14770310.
- L-Isoleucine [cytosol] + L-Valine [extracellular space] ⇌ L-Isoleucine [extracellular space] + L-Valine [cytosol]. Amino Acid-Polyamine-Organocation (Apc) Tcdb:2.A.3.8.1, encoded by SLC7A5. PMID 14770309, 14770310.
- L-Threonine [extracellular space] + L-Isoleucine [cytosol] ⇌ L-Threonine [cytosol] + L-Isoleucine [extracellular space]. Amino Acid-Polyamine-Organocation (Apc) Tcdb:2.A.3.8.1, encoded by SLC7A5. PMID 14770309, 14770310.
- Sodium [extracellular space] + L-Serine [cytosol] + L-Isoleucine [extracellular space] → Sodium [cytosol] + L-Serine [extracellular space] + L-Isoleucine [cytosol]. Y+Lat2 Utilized Transport, encoded by SLC7A6. PMID 14770309, 14770310.
- Sodium [extracellular space] + L-Serine [extracellular space] + L-Isoleucine [cytosol] → Sodium [cytosol] + L-Serine [cytosol] + L-Isoleucine [extracellular space]. Y+Lat2 Utilized Transport, encoded by SLC7A6. PMID 14770309, 14770310.
- Sodium [extracellular space] + L-Methionine [cytosol] + L-Isoleucine [extracellular space] → Sodium [cytosol] + L-Isoleucine [cytosol] + L-Methionine [extracellular space]. Y+Lat2 Utilized Transport, encoded by SLC7A6. PMID 14770309, 14770310.
- Sodium [extracellular space] + L-Isoleucine [cytosol] + L-Methionine [extracellular space] → Sodium [cytosol] + L-Methionine [cytosol] + L-Isoleucine [extracellular space]. Y+Lat2 Utilized Transport, encoded by SLC7A6. PMID 14770309, 14770310.
- Sodium [extracellular space] + L-Isoleucine [extracellular space] + L-Tryptophan [cytosol] → Sodium [cytosol] + L-Isoleucine [cytosol] + L-Tryptophan [extracellular space]. Y+Lat2 Utilized Transport, encoded by SLC7A6. PMID 14770309, 14770310.
- Sodium [extracellular space] + L-Isoleucine [cytosol] + L-Tryptophan [extracellular space] → Sodium [cytosol] + L-Isoleucine [extracellular space] + L-Tryptophan [cytosol]. Y+Lat2 Utilized Transport, encoded by SLC7A6. PMID 14770309, 14770310.
- Sodium [extracellular space] + L-Isoleucine [extracellular space] + L-Phenylalanine [cytosol] → Sodium [cytosol] + L-Isoleucine [cytosol] + L-Phenylalanine [extracellular space]. Y+Lat2 Utilized Transport, encoded by SLC7A6. PMID 14770309, 14770310.
- Sodium [extracellular space] + L-Isoleucine [cytosol] + L-Phenylalanine [extracellular space] → Sodium [cytosol] + L-Isoleucine [extracellular space] + L-Phenylalanine [cytosol]. Y+Lat2 Utilized Transport, encoded by SLC7A6. PMID 14770309, 14770310.
- Sodium [extracellular space] + L-Tyrosine [cytosol] + L-Isoleucine [extracellular space] → Sodium [cytosol] + L-Isoleucine [cytosol] + L-Tyrosine [extracellular space]. Y+Lat2 Utilized Transport, encoded by SLC7A6. PMID 14770309, 14770310.
- Sodium [extracellular space] + L-Isoleucine [cytosol] + L-Tyrosine [extracellular space] → Sodium [cytosol] + L-Tyrosine [cytosol] + L-Isoleucine [extracellular space]. Y+Lat2 Utilized Transport, encoded by SLC7A6. PMID 14770309, 14770310.
- Sodium [extracellular space] + L-Isoleucine [extracellular space] + L-Leucine [cytosol] → Sodium [cytosol] + L-Isoleucine [cytosol] + L-Leucine [extracellular space]. Y+Lat2 Utilized Transport, encoded by SLC7A6. PMID 14770309, 14770310.